# 2,3-dihydroxybenzoate biosynthesis (PW000751)

Organism: Escherichia coli K-12 MG1655
Source: ECMDB

## Reactions of these enzymes among the pathway's metabolites
1. 2-Pyrocatechuic acid + Oxygen => Hydrogen Ion + 2-Carboxymuconate; enzyme: Blue copper oxidase cueO (cueO)
2. Chorismate => Isochorismate (PMID 22102590); enzyme: Isochorismate synthase entC (entC)

## Proteins
2,3-dihydro-2,3-dihydroxybenzoate dehydrogenase (entA, b0596, P15047); Blue copper oxidase cueO (cueO, b0123, P36649); Isochorismatase (entB, b0595, P0ADI4); Isochorismate synthase entC (entC, b0593, P0AEJ2)

## Metabolites
2-Carboxymuconate; 2-Pyrocatechuic acid; Chorismate; Hydrogen (gas); Hydrogen ion; Isochorismate; NAD; NADH; Oxygen; Pyruvic acid; Water